Kleefstra syndrome
Organism: Homo sapiens. WikiPathways WP5351.
Classified as: Coffin-Siris syndrome; Kleefstra syndrome 2; Kleefstra syndrome 1; disease pathway; Kleefstra syndrome; altered histone modification pathway

Kleefstra syndrome is a rare genetic disorder (MIM #610253, Orpha:261494). The cause was found first to be a deletion in the region 9q34.2 with the main gene EHMT1, which is a histone methyltransferase and involved in epigenetics, namely histone methylation on histone H3 lysine residues. It also methylates DNA. Similar phenotypes were later found with loss of function mutations in other proteins involved in histone methylation, namely KMT2C (MLL3) located on 7q36.1, MBD5, SMARCB1, and NR1I3 (MIM #617768 Kleefstra syndrome 2).

How the pathway is wired:
- BIX-01294 inhibits EHMT1 (PMID 20434463)
- EHMT1 leads to [Histone modifications]
- EHMT1 binds Histone H3.3 (H3-3A)
- KMT2C leads to [Histone modifications]
- KMT2C binds Histone H3.3 (H3-3A)
- KMT2C binds SMARCB1 (PMID 22726846)
- KMT2C binds NR1I3 (PMID 22726846)
- KMT2C binds ASH2L:NCOA6:KDM6A:DPY30:RBBP5:PAXIP1:Zn(2+):WDR5:ASC-2/NCOA6 complex (ASCOM):PAGR1:KMT2C complex (PMID 31804488, 23508102, 22266653, 17500065, 12482968)
- SMARCB1 binds ARID1B:SMARCA4:SMARCC1:SMARCC2:SMARCD1:SMARCD2:SMARCD3:ACTL6A:ACTL6B:SWI/SNF complex:ARID1A:SMARCA2:SMARCB1 complex
- MBD5 binds DNA
- MBD5 binds ASXL1:Polycomb repressive deubiquitinase (PR-DUB) complex:BAP1 complex (PMID 24634419)
- N6-methyl-L-lysine residue is converted to N6,N6-dimethyl-L-lysine residue (catalysed by EHMT1; Rhea 60284; PMID 12004135)
- S-adenosyl-L-methionine is converted to S-adenosyl-L-homocysteine (catalysed by EHMT1; Rhea 60284; PMID 12004135)
- RXRA binds NR1I3
- L-lysine residue is converted to N6-methyl-L-lysine residue (catalysed by KMT2C; PMID 25561738)
- S-adenosyl-L-methionine is converted to S-adenosyl-L-homocysteine (catalysed by KMT2C; PMID 25561738)

Members (28): ARID1B, SMARCA4, SMARCC1, SMARCC2, SMARCD1, SMARCD2, SMARCD3, ACTL6A, ACTL6B, EHMT1, RXRA, ASH2L, ASXL1, NCOA6, MBD5, KDM6A, DPY30, RBBP5, PAXIP1, KMT2C, NR1I3, WDR5, ARID1A, SMARCB1, BAP1, H3-3A, SMARCA2, PAGR1

Compounds: S-adenosyl-L-methionine (ChEBI 59789), N6-methyl-L-lysine residue (ChEBI 61929), L-lysine residue (ChEBI 29969), Zn(2+) (ChEBI 29105), N6,N6-dimethyl-L-lysine residue (ChEBI 61976), BIX-01294 (ChEBI 93986), S-adenosyl-L-homocysteine (ChEBI 57856), DNA (CHEBI:16991)

Linked pathways: Histone modifications
Diagram labels: Legend; 9q34.3; Kleefstra syndrome 1; Kleefstra syndrome 2; 7q36.1; Coffin-Sirus syndrome; Nuclear receptor recruiting chromatin modifying complexes; 2q23.1 microdeletion syndrome; Methylated DNA binding questioned; Chromatin remodeling; Histone methylation activity, transcriptional coactivation
Notes on components:
- BIX-01294: 6,7-dimethoxy-2-(4-methyl-1,4-diazepan-1-yl)-N-[1-(phenylmethyl)-4-piperidinyl]-4-quinazolinamine
References:
- Chang Y et al. (2010) Adding a lysine mimic in the design of potent inhibitors of histone lysine methyltransferases. J Mol Biol. PMID 20434463
- Kleefstra T et al. (2012) Disruption of an EHMT1-associated chromatin-modification module causes intellectual disability. Am J Hum Genet. PMID 22726846
- Cho YW et al. (2007) PTIP associates with MLL3- and MLL4-containing histone H3 lysine 4 methyltransferase complex. J Biol Chem. PMID 17500065
- van Nuland R et al. (2013) Quantitative dissection and stoichiometry determination of the human SET1/MLL histone methyltransferase complexes. Mol Cell Biol. PMID 23508102
- Park SH et al. (2019) Cryo-EM structure of the human MLL1 core complex bound to the nucleosome. Nat Commun. PMID 31804488
- Baymaz HI et al. (2014) MBD5 and MBD6 interact with the human PR-DUB complex through their methyl-CpG-binding domain. Proteomics. PMID 24634419
- Ogawa H et al. (2002) A complex with chromatin modifiers that occupies E2F- and Myc-responsive genes in G0 cells. Science. PMID 12004135
- Goo YH et al. (2003) Activating signal cointegrator 2 belongs to a novel steady-state complex that contains a subset of trithorax group proteins. Mol Cell Biol. PMID 12482968
- Shinsky SA et al. (2015) Biochemical reconstitution and phylogenetic comparison of human SET1 family core complexes involved in histone methylation. J Biol Chem. PMID 25561738
- Zhang P et al. (2012) The plasticity of WDR5 peptide-binding cleft enables the binding of the SET1 family of histone methyltransferases. Nucleic Acids Res. PMID 22266653
- Kleefstra T et al. (2009) Further clinical and molecular delineation of the 9q subtelomeric deletion syndrome supports a major contribution of EHMT1 haploinsufficiency to the core phenotype. J Med Genet. PMID 19264732